Physostigmine
Phlebotomus papatasi, Comparative Toxicogenomics Database, MeSH D010830

Physostigmine results in decreased activity of protein:
- ACHE (PMID 23379291)
